Complex: SCF(COI1) ubiquitin ligase complex, variant CUL1-RBX1A-ASK5
Organism: Arabidopsis thaliana
Complex Portal accession: CPX-1432
Also called: Cullin-RING Ligase 1 complex; Cullin-RING ubiquitin Ligase 1 complex; Cullin-Really Interesting New Gene E3 Ligase 1; Cullin-RING E3 ubiquitin ligase 1; SCF-COI1 ubiquitin-ligase complex; CRL1 complex
Assembly: Heterotetramer

SCF(COI1) is a member of the SCF (Skp1-Cullin-F-box) E3 ubiquitin ligase family, which catalyse the last step of ubiquitination cascade, promoting transfer of ubiquitin from an E2 enzyme to form a covalent bond with a substrate lysine. It perceives jasmonate signal and degrades Jasmonate ZIM Domain (JAZ) proteins, which repress the transcription factor MYC2 (Q39204) that binds to cis-acting elements of jasmonate response genes.

Properties: CUL1 is rigid and elongated and functions as a scaffold in the complex. ASK5 binds to the N-terminal Cullin repeat region 1 of CUL1 (CR1) and acts as an adapter recruiting the F-box protein COI1 which binds jasmonate and the substrate JAZ proteins. RBX1A binds to the C-terminal cullin-homology domain of CUL1 (CH) and recruits the E2 enzyme. N-terminal tri-helical F-box motif of COI1 binds to ASK5 via its C-terminal horseshoe-shaped solenoid domain formed by 18 tandem leucine-rich repeats (LRR). The top surface of the COI1 LRR domain has three long intra-repeat loops (loop-2, loop-12 and loop-14) that are involved in hormone and polypeptide substrate binding. The short Glu200-Val220 sequence of JAZ family protein TIFY10A (Q9LMA8) functions as the JAZ1 degron. Inositol pentakisphosphate functions as a cofactor of COI1 and potentiates jasmonate perception by the complex.

Gene Ontology: jasmonic acid mediated signaling pathway (GO:0009867); response to jasmonic acid (GO:0009753); SCF ubiquitin ligase complex (GO:0019005)

Components:
- jasmonates (CHEBI:24937), 1 copy
- zinc(2+) (CHEBI:29105), 3 copies
- COI1 (Coronatine-insensitive protein 1, UniProt O04197), 1 copy
- RBX1A (RING-box protein 1a, UniProt Q940X7), 1 copy
- CUL1 (Cullin-1, UniProt Q94AH6), 1 copy
- ASK5 (SKP1-like protein 5, UniProt Q9M1X4), 1 copy

EC: 2.3.2.27
Evidence: biological system reconstruction evidence based on inference from background scientific knowledge used in manual assertion (ECO:0005547)
References: PMID 20927106, PMID 21554755